Candidate Homo sapiens genes, from OCR of the figure and alias matching: FLT3, GC, BCL2, PTEN, MTOR, TAM, SGK1, HES1, CRLF2, NR3C1

Caption: An overview of mechanisms of GC resistance in ALL and pharmacological strategies to overcome it. (Left) GC resistance in ALL is related to different genetic aberrations (see references in the text), which cause () upregulation of Notch, IL7R, Flt3, and MEK/ERK pathways, with a consequent upregulation of PI3K/Akt/mTOR and Glut1 and acceleration of cellular growth and metabolism; () downregulation of the proapoptotic proteins (BIM) and upregulation of the antiapoptotic proteins (Bcl-2, Bcl-XL, Mcl-1, and A1), with a consequent apoptosis inhibition; () overexpression of MDR proteins. A hypermethylation of BCL2L11 results in its inaccessibility to the transcriptional upregulation by a GR (left and upper right). The mTOR activation causes upregulation of glycolysis (middle right) and OXPHOS, and inhibition of autophagy. Upregulation of glycolysis can be opposed by the inhibition of hexokinase (HK), the first glycolytic enzyme. Ca2+signaling is involved in the NFAT activation via the Ca2+-dependent dephosphorylation by calcineurin (CN). A sustained Ca2+ signal is achieved due to a repression of the recycling of ORAI (main Ca2+ influx component) and Kv1.3 (mediating K+ efflux, which supports Ca2+ influx) proteins via the PI3K/SGK1 pathway (lower right). The above mechanisms can be opposed by inhibitors of FLT3, IL7R, γ secretase, Akt1/2, P-gp, glycolysis, PI3K/AKT, SGK, and mTOR as well as by BH-3 mimetics and hypomethylating agents. A possible toxicity of PI3R/AKT/mTOR inhibitors as well as of glycolysis/ hexokinase (HK) inhibitors 3-bromopyruvate (3-BP), 2-deoxy-D-glucose (2-DG), 1-(2,4-dichlorobenzyl)-1H-indazol-3 carboxylic acid) (lonidamine, LND) needs to be considered. Some re-purposed drugs may improve antileukemic protocols: () TGC, which targets mitochondria and OXPHOS; () CBD, which targets mitochondria, causes the MTP-driven necrosis and inhibits P-gp; () TAM, which targets mitochondria, induces autophagy, inhibits P-gp and enhances the sensitivity to GCs; () anthelmintics, which inhibit GLUT1 and Hes1. For more details please consult the text.
Paper: Overcoming Glucocorticoid Resistance in Acute Lymphoblastic Leukemia: Repurposed Drugs Can Improve the Protocol. Miguel Olivas-Aguirre, et al. Front Oncol. 2021;11:617937. PMC7991804, F2
Pathway figure: An overview of mechanisms of GC resistance in ALL and pharmacological strategies to overcome it
